Organism: Hyphomonas neptunium (strain ATCC 15444)

Sub-pathway: glycine from L-serine
Step 1 of 1: Serine hydroxymethyltransferase, gene glyA (HNE_2060), UniProt Q0C0I5, EC 2.1.2.1
  (6R)-5,10-methylene-5,6,7,8-tetrahydrofolate + glycine + H2O = (6S)-5,6,7,8-tetrahydrofolate + L-serine [RHEA:15481]
  Cofactors: pyridoxal 5'-phosphate
  Location: Cytoplasm
  Function: Catalyzes the reversible interconversion of serine and glycine with tetrahydrofolate (THF) serving as the one-carbon carrier. This reaction serves as the major source of one-carbon groups required for the biosynthesis of purines, thymidylate, methionine, and other important biomolecules. Also exhibits THF-independent aldolase activity toward beta-hydroxyamino acids, producing glycine and aldehydes, via a retro-aldol mechanism.
  Evidence for the pathway: by sequence model

Pathway: glycine biosynthesis (amino-acid biosynthesis) in Hyphomonas neptunium (strain ATCC 15444).
